Fig5Abot.ode (SBML model, repository matthiaskoenig/sbmlutils)

XPP model
This model was converted from XPP ode format to SBML using sbmlutils-0.1.5a6.
# Kuznetsova and Deth, JCN, 2007 # 4-cell model: 8 E cells (Ve1, Ve2, ...Ve8) and 2 I (Vi1, Vi2) cells reciprocally connected # variables: V-voltage, R-K channel, C-Ca channel, H- Ca dependent K chanel, S,F - synapse
init Ve1=-0.75 Ve2=-0.745 Ve3=-0.73 Ve4=-0.74 Ve5=-0.72 Ve6=-0.735 Ve7=-0.71 Ve8=-0.715 init Vi1=-0.75 Vi2=-0.71 init Re[1..8]=0.26 init Ce[1..8]=0.1 init He[1..8]=0.1 init Ri[1..2]=0.26 init Ci[1..2]=0.1
par Ie=0.6 #continuos input in all E cells, no in I cells par GCe=0.1, GCi=0.25 par GHe=4.0 par TRe[1]=2.1 par TRe[2]=2.2 par TRe[3]=2.3 par TRe[4]=2.15 par TRe[5]=2.25 par TRe[6]=2.16 par TRe[7]=2.12 par TRe[8]=2.22 # this is time constant for K channel in E cells, it is varied from 6 to 2
par GSee=0.857 #6/7, 0.857 par GSei=1.5 #6/4 par GSi=3 #from E to E; E to I; and I to E and I to I
par TRi[1..2]=1.5 # in I cells, usualy it is not varied
par TSe=2, TSi=8 #par ESe=0, ESi=-0.75 #excit=0 inhib=-0.75 par W=-0.1
AlE=Se1+Se2+Se3+Se4+Se5+Se6+Se7+Se8 AlI=Si1+Si2
Fe[1..8]'=(1/TSe)*(-Fe[j]+heav(Ve[j]-W)) Se[1..8]'=(1/TSe)*(-Se[j]+Fe[j])
Fi[1..2]'=(1/TSi)*(-Fi[j]+heav(Vi[j]-W)) Si[1..2]'=(1/TSi)*(-Si[j]+Fi[j])
Ve[1..8]'=-Minf(Ve[j])*(Ve[j]-0.5)-26*Re[j]*(Ve[j]+0.95)-GCe*Ce[j]*(Ve[j]-1.2)-GHe*He[j]*(Ve[j]+0.95)-GSi*(Ve[j]+0.75)*AlI-GSee*(Ve[j]+0.0)*(AlE-Se[j])+Ie Re[1..8]'=(1/TRe[j])*(-Re[j]+Rinf(Ve[j])) Ce[1..8]'=(1/14)*(-Ce[j]+Cinf(Ve[j])) He[1..8]'=(1/45)*(-He[j]+3*Ce[j])
Vi[1..2]'=-Minf(Vi[j])*(Vi[j]-0.5)-26*Ri[j]*(Vi[j]+0.95)-GCi*Ci[j]*(Vi[j]-1.2)-GSi*(Vi[j]+0.75)*(AlI-Si[j])-GSei*(Vi[j]+0.0)*AlE Ri[1..2]'=(1/TRi[j])*(-Ri[j]+Rinf(Vi[j])) Ci[1..2]'=(1/14)*(-Ci[j]+Cinf(Vi[j]))
Cinf(V)=8*(V+0.725)^2 Minf(V)=17.8+47.6*V+33.8*V*V Rinf(V)=1.24+3.7*V+3.2*V*V
aux n=(Ve1+Ve2+Ve3+Ve4+Ve5+Ve6+Ve7+Ve8)/8.
@ METHOD=stiff, TOLERANCE=.00001 @ MAXSTOR=400000, TOTAL=1000, XP=t,YP=n, BELL=0 @ xmin=0.0,xmax=1000,ymin=-1,ymax=0.5 @ DT=0.01, xlo=0.0,ylo=-1.0,xhi=1000,yhi=0.5,bound=30000
done
This file has been produced by sbmlutils.
Copyright © 2017 Matthias Koenig
Redistribution and use of any part of this model, with or without modification, are permitted provided that the following conditions are met:
Redistributions of this SBML file must retain the above copyright notice, this list of conditions and the following disclaimer.
Redistributions in a different form must reproduce the above copyright notice, this list of conditions and the following disclaimer in the documentation and/or other materials provided with the distribution.


Rules and equations
- AlE = Se1 + Se2 + Se3 + Se4 + Se5 + Se6 + Se7 + Se8
- AlI = Si1 + Si2
- (variable not named in the file) = 8 * (V + 0.725)^2
- (variable not named in the file) = 17.8 + 47.6 * V + 33.8 * V * V
- (variable not named in the file) = 1.24 + 3.7 * V + 3.2 * V * V
- n = (Ve1 + Ve2 + Ve3 + Ve4 + Ve5 + Ve6 + Ve7 + Ve8) / 8

Functions
- max(x, y) = {x if x > y; otherwise y}
- min(x, y) = {x if x < y; otherwise y}
- heav(x) = {0 if x < 0; 1 if x > 0}

Parameters
Ve1 = -0.75; Ve2 = -0.745; Ve3 = -0.73; Ve4 = -0.74; Ve5 = -0.72; Ve6 = -0.735; Ve7 = -0.71; Ve8 = -0.715; Vi1 = -0.75; Vi2 = -0.71; Ie = 0.6; GCe = 0.1
GCi = 0.25; GHe = 4; GSee = 0.857; GSei = 1.5; GSi = 3; TSe = 2; TSi = 8; W = -0.1